Organism: Gillisella ampelina (strain ATCC BAA-846 / DSM 112012 / S4) (Agrobacterium vitis)

Sub-pathway: NH(3) and pyruvate from D-alanine
Step 1 of 1: D-amino acid dehydrogenase, gene dadA (Avi_6079), UniProt B9K2I7, EC 1.4.99.-
  a D-alpha-amino acid + A + H2O = a 2-oxocarboxylate + AH2 + NH4(+) [RHEA:18125]
  Cofactors: FAD
  Function: Oxidative deamination of D-amino acids.

Pathway: D-alanine degradation (amino-acid degradation) in Gillisella ampelina (strain ATCC BAA-846 / DSM 112012 / S4) (Agrobacterium vitis).
